Compound: (+)-N-Methylpseudoephedrine
KEGG compound C17903

[Properties]
Formula: C11H17NO
Exact mass: 179.1310
Mol weight: 179.26

[Cross-references]
PubChem: 96024134
KNApSAcK: C00032017
NIKKAJI: J308.212A
